Organism: Nitrobacter hamburgensis (strain DSM 10229 / NCIMB 13809 / X14)

Sub-pathway: L-histidine from 5-phospho-alpha-D-ribose 1-diphosphate
Step 1 of 9: ATP phosphoribosyltransferase, gene hisG (Nham_3188), UniProt Q1QIM4, EC 2.4.2.17
  1-(5-phospho-beta-D-ribosyl)-ATP + diphosphate = 5-phospho-alpha-D-ribose 1-diphosphate + ATP [RHEA:18473]
  Cofactors: Mg(2+)
  Regulation: Feedback inhibited by histidine.
  Location: Cytoplasm
  Function: Catalyzes the condensation of ATP and 5-phosphoribose 1-diphosphate to form N'-(5'-phosphoribosyl)-ATP (PR-ATP). Has a crucial role in the pathway because the rate of histidine biosynthesis seems to be controlled primarily by regulation of HisG enzymatic activity.
  Evidence for the pathway: by sequence model
Step 2 of 9: Phosphoribosyl-ATP pyrophosphatase, gene hisE (Nham_0127), UniProt Q1QRW9, EC 3.6.1.31
  1-(5-phospho-beta-D-ribosyl)-ATP + H2O = 1-(5-phospho-beta-D-ribosyl)-5'-AMP + diphosphate + H(+) [RHEA:22828]
  Location: Cytoplasm
  Evidence for the pathway: by sequence model
Step 3 of 9: Phosphoribosyl-AMP cyclohydrolase, gene hisI (Nham_1658), UniProt Q1QMS2, EC 3.5.4.19
  1-(5-phospho-beta-D-ribosyl)-5'-AMP + H2O = 1-(5-phospho-beta-D-ribosyl)-5-[(5-phospho-beta-D-ribosylamino)methylideneamino]imidazole-4-carboxamide [RHEA:20049]
  Cofactors: Mg(2+), Zn(2+)
  Location: Cytoplasm
  Evidence for the pathway: by sequence model
Step 4 of 9: 1-(5-phosphoribosyl)-5-[(5-phosphoribosylamino)methylideneamino] imidazole-4-carboxamide isomerase, gene hisA (Nham_0125), UniProt Q1QRX1, EC 5.3.1.16
  1-(5-phospho-beta-D-ribosyl)-5-[(5-phospho-beta-D-ribosylamino)methylideneamino]imidazole-4-carboxamide = 5-[(5-phospho-1-deoxy-D-ribulos-1-ylimino)methylamino]-1-(5-phospho-beta-D-ribosyl)imidazole-4-carboxamide [RHEA:15469]
  Location: Cytoplasm
  Evidence for the pathway: by sequence model
Step 5 of 9: Imidazole glycerol phosphate synthase subunit HisF, gene hisF (Nham_0126), UniProt Q1QRX0, EC 4.3.2.10
  5-[(5-phospho-1-deoxy-D-ribulos-1-ylimino)methylamino]-1-(5-phospho-beta-D-ribosyl)imidazole-4-carboxamide + L-glutamine = D-erythro-1-(imidazol-4-yl)glycerol 3-phosphate + 5-amino-1-(5-phospho-beta-D-ribosyl)imidazole-4-carboxamide + L-glutamate + H(+) [RHEA:24793]
  Location: Cytoplasm
  Function: IGPS catalyzes the conversion of PRFAR and glutamine to IGP, AICAR and glutamate. The HisF subunit catalyzes the cyclization activity that produces IGP and AICAR from PRFAR using the ammonia provided by the HisH subunit.
  Evidence for the pathway: by sequence model
Step 6 of 9: Imidazoleglycerol-phosphate dehydratase, gene hisB (Nham_0122), UniProt Q1QRX4, EC 4.2.1.19
  D-erythro-1-(imidazol-4-yl)glycerol 3-phosphate = 3-(imidazol-4-yl)-2-oxopropyl phosphate + H2O [RHEA:11040]
  Location: Cytoplasm
  Evidence for the pathway: by sequence model
Step 7 of 9: Histidinol-phosphate aminotransferase, gene hisC (Nham_0674), UniProt Q1QQD5, EC 2.6.1.9
  L-histidinol phosphate + 2-oxoglutarate = 3-(imidazol-4-yl)-2-oxopropyl phosphate + L-glutamate [RHEA:23744]
  Cofactors: pyridoxal 5'-phosphate
  Evidence for the pathway: by sequence model

Pathway: L-histidine biosynthesis (amino-acid biosynthesis) in Nitrobacter hamburgensis (strain DSM 10229 / NCIMB 13809 / X14).
